Polyethylene Terephthalates
Mus musculus, Comparative Toxicogenomics Database, MeSH D011093

Polyethylene Terephthalates analog results in increased expression of mRNA:
- Il33, Il6 (PMID 39656800)

Effects on cell and tissue processes:
- Polyethylene Terephthalates analog results in increased positive regulation of cytokine production involved in inflammatory response, in Lung, Neutrophils (PMID 39656800)
- Polyethylene Terephthalates analog results in increased positive regulation of neutrophil extravasation, in Lung, Neutrophils (PMID 39656800)
- Polyethylene Terephthalates analog results in decreased respiratory system process, in Lung (PMID 39656800)
